Complex: Cyclin cyd-1-cdk4 complex
Organism: Caenorhabditis elegans
Complex Portal accession: CPX-1126

Cyclin-dependent protein kinase activity. Required for G1 to S phase transition of the mitotic cell cycle. Cdk-4 phosphorylates the Rb protein lin-35 at Ser-714 and Thr-719 which inhibits the transcriptional repressor activity of lin-35 and allows for progression through the G1 phase of the cell cycle during postembryonic development. The complex also regulates the asymmetric division of the somatic gonadal precursor cell to determine sex during gonadogenesis and controls the expression of growth and metabolic genes in muscle cells, in addition to cell cycle genes.

Gene Ontology: G1/S transition of mitotic cell cycle (GO:0000082); cyclin D1-CDK4 complex (GO:0097128)

Components:
- cyd-1 (G1/S-specific cyclin-D, UniProt Q9U2M5)
- cdk-4 (Cyclin-dependent kinase 4 homolog, UniProt Q9XTR1)

EC: 2.7.11.22
Evidence: physical interaction evidence used in manual assertion (ECO:0000353); intact:EBI-14063644
References: PMID 10518501, PMID 25562820, PMID 16198291, PMID 22102824